N(4)-(alpha-D-Glc-(1->3)-alpha-D-Glc-(1->3)-alpha-D-Man-(1->2)-alpha-D-Man-(1->2)-alpha-D-Man-(1->3)-[alpha-D-Man-(1->2)-alpha-D-Man-(1->3)-[alpha-D-Man-(1->2)-alpha-D-Man-(1->6)]-alpha-D-Man-(1->6)]-beta-D-Man-(1->4)-beta-D-GlcNAc-(1->4)-alpha-D-GlcNAc)-L-asparaginyl-[protein] (cpd42665) in ModelSEED biochemistry

Formed in:
- H2O + N(4)-(alpha-D-Glc-(1->2)-alpha-D-Glc-(1->3)-alpha-D-Glc-(1->3)-alpha-D-Man-(1->2)-alpha-D-Man-(1->2)-alpha-D-Man-(1->3)-[alpha-D-Man-(1->2)-alpha-D-Man-(1->3)-[alpha-D-Man-(1->2)-alpha-D-Man-(1->6)]-alpha-D-Man-(1->6)]-beta-D-Man-(1->4)-beta-D-GlcNAc-(1->4)-alpha-D-GlcNAc)-L-asparaginyl-[protein] <=> beta-D-Glucose + N(4)-(alpha-D-Glc-(1->3)-alpha-D-Glc-(1->3)-alpha-D-Man-(1->2)-alpha-D-Man-(1->2)-alpha-D-Man-(1->3)-[alpha-D-Man-(1->2)-alpha-D-Man-(1->3)-[alpha-D-Man-(1->2)-alpha-D-Man-(1->6)]-alpha-D-Man-(1->6)]-beta-D-Man-(1->4)-beta-D-GlcNAc-(1->4)-alpha-D-GlcNAc)-L-asparaginyl-[protein] (rxn54002)
Consumed in:
- H2O + N(4)-(alpha-D-Glc-(1->3)-alpha-D-Glc-(1->3)-alpha-D-Man-(1->2)-alpha-D-Man-(1->2)-alpha-D-Man-(1->3)-[alpha-D-Man-(1->2)-alpha-D-Man-(1->3)-[alpha-D-Man-(1->2)-alpha-D-Man-(1->6)]-alpha-D-Man-(1->6)]-beta-D-Man-(1->4)-beta-D-GlcNAc-(1->4)-alpha-D-GlcNAc)-L-asparaginyl-[protein] <=> beta-D-Glucose + N(4)-(alpha-D-Glc-(1->3)-alpha-D-Man-(1->2)-alpha-D-Man-(1->2)-alpha-D-Man-(1->3)-[alpha-D-Man-(1->2)-alpha-D-Man-(1->3)-[alpha-D-Man-(1->2)-alpha-D-Man-(1->6)]-alpha-D-Man-(1->6)]-beta-D-Man-(1->4)-beta-D-GlcNAc-(1->4)-alpha-D-GlcNAc)-L-asparaginyl-[protein] (rxn54004)